Ortholog: DNA-entry nuclease
KEGG ortholog K15051
Symbol: endA

Functional classification:
KEGG Orthology (KO) > Not Included in Pathway or Brite > Unclassified: metabolism > Nucleotide metabolism

Cross-references:
COG: COG1864
GO: 0004519

References:
Puyet A et al. Genetic and structural characterization of endA. A membrane-bound nuclease required for transformation of Streptococcus pneumoniae. J Mol Biol 213:727-38 (1990) PMID:2359120
Midon M et al. Mutational and biochemical analysis of the DNA-entry nuclease EndA from Streptococcus pneumoniae. Nucleic Acids Res 39:623-34 (2011) PMID:20846957
